Transcription factor: FOXK2 (forkhead box K2)
Species: Homo sapiens
Database: OmniPath curated transcription factor targets

Targets, with the resources that list them (2):
- IL2 (interleukin 2): CollecTRI, DoRothEA, ExTRI, GOA, NTNU.Curated, TRRUST; PMID 16624804, 9065434
- SIN3A (SIN3 transcription regulator family member A): CollecTRI, DoRothEA, TRRUST; PMID 24748658
